Left side:
- 1-O-hexadecyl-2-(9Z-octadecenoyl)-sn-glycerol [1-palmityl-2-oleoyl-sn-glycerol]: CHEBI:77185; formula C37H72O4, charge 0; SMILES CCCCCCCC/C=C\CCCCCCCC(=O)O[C@@H](CO)COCCCCCCCCCCCCCCCC
- CDP-ethanolamine [CDP-ethanolamine(1−)]: CHEBI:57876; formula C11H19N4O11P2, charge -1; SMILES Nc1ccn([C@@H]2O[C@H](COP(=O)([O-])OP(=O)([O-])OCC[NH3+])[C@@H](O)[C@H]2O)c(=O)n1
Right side:
- 1-O-hexadecyl-2-(9Z-octadecenoyl)-sn-glycero-3-phosphoethanolamine [1-O-palmityl-2-oleoyl-sn-glycero-3-phosphoethanolamine zwitterion]: CHEBI:231464; formula C39H78NO7P, charge 0; SMILES CCCCCCCC/C=C\CCCCCCCC(=O)O[C@H](COCCCCCCCCCCCCCCCC)COP(=O)([O-])OCC[NH3+]
- CMP [cytidine 5'-monophosphate(2−)]: CHEBI:60377; formula C9H12N3O8P, charge -2; SMILES Nc1ccn([C@@H]2O[C@H](COP(=O)([O-])[O-])[C@@H](O)[C@H]2O)c(=O)n1
- H(+) [hydron]: CHEBI:15378; formula H, charge 1; SMILES [H+]
Reaction SMILES (left to right): CCCCCCCC/C=C\CCCCCCCC(=O)O[C@@H](CO)COCCCCCCCCCCCCCCCC.NC1=NC(=O)N([C@@H]2O[C@H](COP(=O)([O-])OP(=O)([O-])OCC[NH3+])[C@@H](O)[C@H]2O)C=C1>>CCCCCCCC/C=C\CCCCCCCC(=O)O[C@H](COCCCCCCCCCCCCCCCC)COP(=O)([O-])OCC[NH3+].NC1=NC(=O)N([C@@H]2O[C@H](COP(=O)([O-])[O-])[C@@H](O)[C@H]2O)C=C1.[H+]
Status: approved, chemically balanced.

Literature: PMID:32576654

These participants make up RHEA:80243: 1-O-hexadecyl-2-(9Z-octadecenoyl)-sn-glycerol + CDP-ethanolamine = 1-O-hexadecyl-2-(9Z-octadecenoyl)-sn-glycero-3-phosphoethanolamine + CMP + H(+)
Specific form of: 1-O-alkyl-2-acyl-sn-glycerol + CDP-ethanolamine = a 1-O-alkyl-2-acyl-sn-glycero-3-phosphoethanolamine + CMP + H(+) (RHEA:36187)
